Novobiocin biosynthesis in Corynebacterium striatum
Subsystem of iCstr1116FB23 (BioModels MODEL2304270004), a genome-scale metabolic model of Corynebacterium striatum. It holds 2 reactions and 3 genes.

1. Prephenate dehydrogenase, EC 1.3.1.12
   NAD+ + Prephenate → 3-(4-Hydroxyphenyl)pyruvate + CO2 + NADH  (default)
   Genes: I6I73_06905

2. Tyrosine transaminase, EC 2.6.1.1, 2.6.1.5, 2.6.1.57, 2.6.1.9
   2-Oxoglutarate + L-Tyrosine ⇌ 3-(4-Hydroxyphenyl)pyruvate + L-Glutamate  (default)
   Genes: I6I73_09020 or I6I73_05035